MNXR115825: deoxyribodipyrimidine photo-lyase

Reaction: a 2'-deoxycytidine in DNA (MNXM1089725) + a thymine in DNA (MNXM1101161) = hnu (MNXM517) + a dimer of non-adjacent 2'-deoxycytidine and thymidine in DNA (MNXM743871)
Not balanced or not checked.
Compounds:
- a 2'-deoxycytidine in DNA (MNXM1089725; metacycM:DNA-Cytidines), C9H11N3O10P2*2, charge -2, SMILES [*]OP(=O)([O-])OC[C@H]1O[C@@H](N2C=CC(N)=NC2=O)C[C@@H]1OP(=O)([O-])O[*]
- a thymine in DNA (MNXM1101161; metacycM:a-thymine-in-DNA), C10H12N2O11P2*2, charge -2, SMILES [*]OP(=O)([O-])OC[C@H]1O[C@@H](N2C=C(C)C(=O)NC2=O)C[C@@H]1OP(=O)([O-])O[*]
- hnu (MNXM517; chebi:30212)
- a dimer of non-adjacent 2'-deoxycytidine and thymidine in DNA (MNXM743871; metacycM:DNA-deoxycytidine-thymidine-dimer), C19H23N5O21P4*4, charge -4, SMILES [*]OP(=O)([O-])OC[C@H]1O[C@@H](N2C(=O)N=C(N)C3C2[C@]2(C)C(=O)NC(=O)N([C@H]4C[C@H](OP(=O)([O-])O[*])[C@@H](COP(=O)([O-])O[*])O4)C32)C[C@@H]1OP(=O)([O-])O[*]
EC numbers: 4.1.99.3 (deoxyribodipyrimidine photo-lyase)

The same reaction in each source database:
- MetaCyc DEOXYRIBODIPYRIMIDINE-PHOTOLYASE-RXN: a dimer of non-adjacent 2'-deoxycytidine and thymidine in DNA + hν => a 2'-deoxycytidine in DNA + a thymidine in DNA
- MetaCyc RXN-19248: a dimer of non-adjacent thymidine and 2'-deoxycytidine in DNA + hν => a 2'-deoxycytidine in DNA + a thymidine in DNA
